MIBiG BGC0000724: streptomycin

Organism: Streptomyces griseus subsp. griseus NBRC 13350 (NCBI taxon 455632)
Biosynthetic class: saccharide
Locus: AP009493.1, positions 6919728-6951001
Annotation: completeness unknown, quality questionable.

Compounds
- streptomycin: C21H39N7O12, 581.2657 Da; SMILES C[C@H]1[C@@]([C@H]([C@@H](O1)O[C@@H]2[C@H]([C@@H]([C@H]([C@@H]([C@H]2O)O)N=C(N)N)O)N=C(N)N)O[C@H]3[C@H]([C@@H]([C@H]([C@@H](O3)CO)O)O)NC)(C=O)O; bioactivity: antibacterial; database ids pubchem:19649

Genes, in cluster order
- strU (SGR_5914, BAG22743.1): putative NAD(P)-dependent oxidoreductase
- strV (SGR_5915, BAG22744.1): putative ABC-type multidrug transport system ATPase and permease component. predicted role: transport
- strW (SGR_5916, BAG22745.1): putative ABC-type multidrug transport system ATPase and permease component. predicted role: transport
- stsG (SGR_5917, BAG22746.1): putative L-glutaminyl-2-N-methyltransferase. predicted role: biosynthetic, additional
- stsF (SGR_5918, BAG22747.1): StsF protein
- stsE (SGR_5919, BAG22748.1): putative ATP:scyllo-inosamine phosphotransferase. predicted role: biosynthetic, additional; domains APH
- stsD (SGR_5920, BAG22749.1): putative aminosugar-converting enzyme
- stsC (SGR_5921, BAG22750.1): putative L-glutamine:scyllo-inosose aminotransferase. predicted role: biosynthetic, additional; domain order Aminotran_1_2
- stsB (SGR_5922, BAG22751.1): putative NADH:N-amidino-scyllo-inosamine oxidoreductase
- stsA (SGR_5923, BAG22752.1): putative L-alanine:N-amidino-3-keto-scyllo-inosamine aminotransferase. predicted role: biosynthetic, additional; domains DegT_DnrJ_EryC1, Aminotran_1_2, Aminotran_5
- strO (SGR_5924, BAG22753.1): putative glucose-1-phosphate thymidylyltransferase. predicted role: biosynthetic, additional
- strN (SGR_5925, BAG22754.1): putative N-amidionostreptamine 6-phosphotransferase. predicted role: biosynthetic, additional; domains APH
- strB2 (SGR_5926, BAG22755.1): putative scyllo-inosamine-4-phosphate amidinotransferase
- strM (SGR_5927, BAG22756.1): putative dTDP-4-dehydrorhamnose 3,5-epimerase. predicted role: biosynthetic, additional; domains dTDP_sugar_isom
- strL (SGR_5928, BAG22757.1): putative dTDP-4-dehydrorhamnose reductase. predicted role: biosynthetic, additional; domain order NAD_binding_4
- strE (SGR_5929, BAG22758.1): putative dTDP-glucose 4,6-dehydratase. predicted role: biosynthetic, additional; domain order NAD_binding_4
- strD (SGR_5930, BAG22759.1): putative glucose-1-phosphate thymidylyltransferase. predicted role: biosynthetic, additional; domains NTP_transf_3
- strR (SGR_5931, BAG22760.1): streptomycin biosynthesis operon regulator
- aphD (SGR_5932, BAG22761.1): streptomycin 6-phosphotransferase. predicted role: resistance
- strB1 (SGR_5933, BAG22762.1): scyllo-inosamine-4-phosphate amidinotransferase
- strF (SGR_5934, BAG22763.1): StrF protein
- strG (SGR_5935, BAG22764.1): StrG protein
- strH (SGR_5936, BAG22765.1): putative dTDP-dihydrostreptose--streptidine-6-phosphate dihydrostreptosyltransferase. predicted role: biosynthetic; domains strH
- strI (SGR_5937, BAG22766.1): putative NAD:myo-inositol oxidoreductase. predicted role: biosynthetic, additional
- strK (SGR_5938, BAG22767.1): putative streptomycin-6-phosphate phosphatase. predicted role: biosynthetic; domains strK1
- strS (SGR_5939, BAG22768.1): putative N-methyl-L-glucosamine biosynthetic aminotransferase. predicted role: biosynthetic, additional; domain order Aminotran_5
- strT (SGR_5940, BAG22769.1): putative oxidoreductase. predicted role: biosynthetic, additional

References: PMID 18375553, PMID 18364359, PMID 18310036